Tumor necrosis factor alpha-induced protein 8-like protein 3 (gene TNFAIP8L3, UniProt Q3TBL6, HMDBP14119); also called TNF alpha-induced protein 8-like protein 3, TNFAIP8-like protein 3

Organism: Mus musculus
Specific function: Acts as a lipid transfer protein. Preferentially captures and shuttles two lipid second messengers, i.e., phosphatidylinositol 4,5- bisphosphate and phosphatidylinositol 3,4,5-trisphosphate and increases their levels in the plasma membrane. Additionally, may also function as a lipid-presenting protein to enhance the activity of the PI3K-AKT and MEK-ERK pathways. May act as a regulator of tumorigenesis through its activation of phospholipid signaling.
Domains: DUF758 (PF05527)

Associated metabolites
Phosphatidylinositol 3,4,5-trisphosphate

Gene Ontology
Biological process: positive regulation of phosphatidylinositol 3-kinase activity; positive regulation of ERK1 and ERK2 cascade; inositol lipid-mediated signaling; phospholipid transport; regulation of lipid metabolic process; regulation of apoptotic process; positive regulation of protein kinase B signaling cascade
Cellular component: cytoplasm; cytosol; plasma membrane; nucleoplasm
Molecular function: phosphatidylinositol binding; phosphatidylinositol transporter activity

References
PMID 15489334, PMID 16141072, PMID 21183079, PMID 25242044, PMID 25479791